Tmod3: innate immunity interactions
Curated in InnateDB. Organism: Mus musculus.

Cd40 physically associates with Tmod3 (physical association). anti bait coimmunoprecipitation, T cell, spleen, PMID 22685601